Effect of transmembrane protein 100 on prostate cancer progression by regulating SCNN1D through the FAK/PI3K/AKT pathway
Effect of transmembrane protein 100 on prostate cancer progression by regulating SCNN1D through the FAK/PI3K/AKT pathway. Zehua Ye, et al. Transl Oncol. 2023 Jan;27:101578. PMC9661392, F8

TMEM100 inhibited prostate cancer progression by regulating the FAK/PI3K/AKT signaling pathway via SCNN1D.

Possible Homo sapiens genes, matched automatically to the figure's text: TMEM100, SCNN1D, CDH1, CDH2, BAX, CCND1
